Reaction: ATP + 1-2-DiacylglycerolHpspecific = ADP + Phosphatidic acid Hp specific
Not balanced or not checked.
Compounds:
- ATP (MNXM3; chebi:30616), C10H12N5O13P3, charge -4, SMILES NC1=NC=NC2=C1N=CN2[C@@H]1O[C@H](COP(=O)([O-])OP(=O)([O-])OP(=O)([O-])[O-])[C@@H](O)[C@H]1O
- 1-2-DiacylglycerolHpspecific (MNXM9577; seedM:cpd16097)
- ADP (MNXM40333; chebi:456216), C10H12N5O10P2, charge -3, SMILES NC1=NC=NC2=C1N=CN2[C@@H]1O[C@H](COP(=O)([O-])OP(=O)([O-])[O-])[C@@H](O)[C@H]1O
- Phosphatidic acid Hp specific (MNXM7646; biggM:pa_Hp)

The same reaction in each source database:
- ModelSEED: ATP + 1-2-DiacylglycerolHpspecific = ADP + H+ + PhosphatidicacidHpspecific

Names: DAGK_HP; DiacylglycerolkinaseHpspecific

Source identifiers: ModelSEED rxn11005
MetaNetX MNXR136425
